Left side:
- 1-O-methyl-20-hydroxy-(5Z,8Z,11Z,14Z)-eicosatetraenoate [20-HETE methyl ester]: CHEBI:145032; formula C21H34O3, charge 0; SMILES COC(=O)CCC/C=C\C/C=C\C/C=C\C/C=C\CCCCCO
- O2 [dioxygen]: CHEBI:15379; formula O2, charge 0; SMILES O=O
Right side:
- 1-O-methyl-9-hydroperoxy-20-hydroxy-(5Z,7E,11Z,14Z)-eicosatetraenoate [methyl (5Z,7E,11Z,14Z)-9-hydroperoxy-20-hydroxyicosa-5,7,11,14-tetraenoate]: CHEBI:145035; formula C21H34O5, charge 0; SMILES COC(=O)CCC/C=C\C=C\C(C/C=C\C/C=C\CCCCCO)OO
Reaction SMILES (left to right): COC(=O)CCC/C=C\C/C=C\C/C=C\C/C=C\CCCCCO.O=O>>COC(=O)CCC/C=C\C=C\C(C/C=C\C/C=C\CCCCCO)OO
Status: approved, chemically balanced.

Enzymes curated in Swiss-Prot (3 proteins, 3 organisms):
- Mus musculus (Mouse): Alox12b, Arachidonate 12-lipoxygenase, 12R-type (O70582; physiological direction left-to-right; experimental; PMID:16129665)
- Homo sapiens (Human): ALOX12B, Arachidonate 12-lipoxygenase, 12R-type (O75342; physiological direction left-to-right; by similarity)
- Rattus norvegicus (Rat): Alox12b, Arachidonate 12-lipoxygenase, 12R-type (Q2KMM4; physiological direction left-to-right; by similarity)

Literature: PMID:16129665

These participants make up RHEA:61884: 1-O-methyl-20-hydroxy-(5Z,8Z,11Z,14Z)-eicosatetraenoate + O2 = 1-O-methyl-9-hydroperoxy-20-hydroxy-(5Z,7E,11Z,14Z)-eicosatetraenoate
